NPNT (Homo sapiens): relations recorded in Comparative Toxicogenomics Database
Pathway Commons computed the links between genes from records about chemicals. Many just mean that two genes share a chemical or a treatment in the cited papers.

NPNT has its expression controlled by NOG [PMID 27188386]; TGFB1 [PMID 30165855].
NPNT is affected by 17beta-estradiol [PMID 21185374, 30165855, 31614463]; 2,3,7,8-tetrachlorodibenzodioxine [PMID 20106945]; 2-palmitoylglycerol [PMID 37199045]; Arsenic [PMID 25304211]; CGP 52608 [PMID 28238834]; Copper [PMID 20971185]; Enterolactone [PMID 19167446]; N(alpha)-methyl-L-tryptophan [PMID 31054353]; Resveratrol [PMID 23557933]; aflatoxin B1 [PMID 27153756]; all-trans-retinoic acid [PMID 21934132]; aristolochic acid A [PMID 33212167]; azathioprine [PMID 22623647]; benzo[a]pyrene [PMID 20713471, 22316170, 27901495, 35870112]; bis(2-ethylhexyl) phthalate [PMID 31163220]; cadmium dichloride [PMID 26314618]; copper(II) sulfate [PMID 19549813]; coumestrol [PMID 19167446]; cyclosporin A [PMID 25562108]; dorsomorphin [PMID 27188386]; doxorubicin [PMID 29803840]; iron dichloride [PMID 35984750]; ivermectin [PMID 32959892]; mercury dibromide [PMID 26272509, 27188386]; methylmercury chloride [PMID 23179753].
NPNT is affected by nickel atom [PMID 24768652]; panobinostat [PMID 26272509, 27188386]; paracetamol [PMID 22230336]; propanal [PMID 26079696]; silicon dioxide [PMID 25895662]; sodium arsenite [PMID 34032870, 37682722]; sunitinib [PMID 31533062]; trichostatin A [PMID 24935251, 26272509, 27188386]; triclosan [PMID 30510588]; tris(2-butoxyethyl) phosphate [PMID 29024780]; valproic acid [PMID 23179753, 24383497, 24935251, 26272509, 27188386, 28001369 and 1 more].
NPNT is in a complex with RORA.